Reactions of EC class 2.8.2 outside named pathways (BKMS-react)

- psychosine sulfotransferase (EC 2.8.2.13): 3'-Phosphoadenylyl sulfate + Psychosine <=> Adenosine 3',5'-bisphosphate + Psychosine sulfate
   note: natural substrates
   ids: KEGG R03700; MetaCyc PSYCHOSINE-SULFOTRANSFERASE-RXN; BRENDA BR47917
- triglucosylalkylacylglycerol sulfotransferase (EC 2.8.2.19): 3'-phosphoadenylyl sulfate + alpha-D-glucosyl-(1->6)-alpha-D-glucosyl-(1->6)-alpha-D-glucosyl-(1->3)-1-O-alkyl-2-O-acylglycerol = adenosine 3',5'-bisphosphate + 6-sulfo-alpha-D-glucosyl-(1->6)-alpha-D-glucosyl-(1->6)-alpha-D-glucosyl-(1->3)-1-O-alkyl-2-O-acylglycerol
   note: natural substrates, generic
   ids: KEGG R04643; MetaCyc 2.8.2.19-RXN; BRENDA BR47918
- choline sulfotransferase (EC 2.8.2.6): 3'-phosphoadenylyl sulfate + choline = adenosine 3',5'-bisphosphate + choline sulfate
   note: natural substrates
   ids: KEGG R01027; MetaCyc CHOLINE-SULFOTRANSFERASE-RXN; BRENDA BR47920
- tyrosine-ester sulfotransferase (EC 2.8.2.9): 3'-phosphoadenylyl sulfate + L-tyrosine methyl ester = adenosine 3',5'-bisphosphate + L-tyrosine methyl ester 4-sulfate
   note: natural substrates
   ids: KEGG R04213; MetaCyc TYROSINE-ESTER-SULFOTRANSFERASE-RXN; BRENDA BR48044
- aryl sulfotransferase (EC 2.8.2.1); bile-salt sulfotransferase (EC 2.8.2.14); aryl-sulfate sulfotransferase (EC 2.8.2.22); glycochenodeoxycholate sulfotransferase (EC 2.8.2.34); tyrosine-ester sulfotransferase (EC 2.8.2.9): 3'-phosphoadenylyl sulfate + a phenol = adenosine 3',5'-bisphosphate + an aryl sulfate
   note: general reaction; natural substrates, generic
   ids: KEGG R01242; MetaCyc ARYL-SULFOTRANSFERASE-RXN; BRENDA BR48105,BS359536
- bile-salt sulfotransferase (EC 2.8.2.14); steroid sulfotransferase (EC 2.8.2.15); alcohol sulfotransferase (EC 2.8.2.2); glycochenodeoxycholate sulfotransferase (EC 2.8.2.34): 3'-phosphoadenylyl sulfate + taurolithocholate = adenosine 3',5'-bisphosphate + taurolithocholate sulfate
   note: natural substrates
   ids: KEGG R03987; MetaCyc BILE-SALT-SULFOTRANSFERASE-RXN; BRENDA BR48107
- steroid sulfotransferase (EC 2.8.2.15): 3'-phosphoadenylyl sulfate + a phenolic steroid = adenosine 3',5'-bisphosphate + steroid O-sulfate
   note: general reaction (see R00535, R00536, R00537 and R02350); natural substrates, generic
   ids: KEGG R03946; MetaCyc STEROID-SULFOTRANSFERASE-RXN; BRENDA BR48108
- steroid sulfotransferase (EC 2.8.2.15); cortisol sulfotransferase (EC 2.8.2.18); alcohol sulfotransferase (EC 2.8.2.2): 3'-phosphoadenylyl sulfate + cortisol = adenosine 3',5'-bisphosphate + cortisol 21-sulfate
   note: natural substrates
   ids: KEGG R02839; MetaCyc CORTISOL-SULFOTRANSFERASE-RXN; BRENDA BR48111
- alcohol sulfotransferase (EC 2.8.2.2): 3'-phosphoadenylyl sulfate + an alcohol = adenosine 3',5'-bisphosphate + an alkyl sulfate
   note: natural substrates
   ids: KEGG R00629; MetaCyc ALCOHOL-SULFOTRANSFERASE-RXN; BRENDA BR48112
- keratan sulfotransferase (EC 2.8.2.21): 3'-phosphoadenylyl sulfate + keratan = adenosine 3',5'-bisphosphate + keratan 6'-sulfate
   note: natural substrates, polymer
   ids: KEGG R03553; MetaCyc KERATAN-SULFOTRANSFERASE-RXN; BRENDA BR48114,BS360393
- aryl-sulfate sulfotransferase (EC 2.8.2.22): an aryl sulfate + a phenol = a phenol + an aryl sulfate
   note: general reaction; natural substrates, generic
   ids: KEGG R02996; MetaCyc ARYLSULFATE-SULFOTRANSFERASE-RXN; BRENDA BR48115,BS360404
- chondroitin 6-sulfotransferase (EC 2.8.2.17); UDP-N-acetylgalactosamine-4-sulfate sulfotransferase (EC 2.8.2.7): 3'-phosphoadenylyl sulfate + UDP-N-acetyl-D-galactosamine 4-sulfate = adenosine 3',5'-bisphosphate + UDP-N-acetyl-D-galactosamine 4,6-bissulfate
   note: natural substrates
   ids: KEGG R04476; MetaCyc 2.8.2.7-RXN; BRENDA BR48121,BS360245
- petromyzonol sulfotransferase (EC 2.8.2.31): 3'-phosphoadenylyl sulfate + 5alpha-cholan-3alpha,7alpha,12alpha,24-tetrol = adenosine 3',5'-bisphosphate + 5alpha-cholan-3alpha,7alpha,12alpha-triol 24-sulfate
   note: natural substrates
   ids: KEGG R07797; MetaCyc 2.8.2.31-RXN; BRENDA BR48520
- glycochenodeoxycholate sulfotransferase (EC 2.8.2.34): 3'-phosphoadenylyl sulfate + glycochenodeoxycholate = adenosine 3',5'-bisphosphate + glycochenodeoxycholate 7-sulfate
   note: natural substrates
   ids: KEGG R07289; MetaCyc 2.8.2.34-RXN; BRENDA BR48554
- bile-salt sulfotransferase (EC 2.8.2.14); alcohol sulfotransferase (EC 2.8.2.2); glycochenodeoxycholate sulfotransferase (EC 2.8.2.34): 3'-phosphoadenylyl sulfate + glycolithocholate = adenosine 3',5'-bisphosphate + glycolithocholate 3-sulfate
   note: natural substrates
   ids: KEGG R07287; MetaCyc RXN-8729; BRENDA BR48650
- bile-salt sulfotransferase (EC 2.8.2.14); scymnol sulfotransferase (EC 2.8.2.32): 3'-phosphoadenylyl sulfate + 5beta-scymnol = adenosine 3',5'-bisphosphate + 5beta-scymnol sulfate
   note: natural substrates
   ids: KEGG R07798; MetaCyc 2.8.2.32-RXN; BRENDA BR48712
- desulfo-A47934 sulfotransferase (EC 2.8.2.36): 3'-phosphoadenylyl sulfate + desulfo-A47934 = adenosine 3',5'-bisphosphate + A47934
   note: natural substrates
   ids: MetaCyc RXN-14843; BRENDA BR50682
- aliphatic desulfoglucosinolate sulfotransferase (EC 2.8.2.38): 3'-phosphoadenylyl sulfate + an aliphatic desulfoglucosinolate = adenosine 3',5'-bisphosphate + an aliphatic glucosinolate
   note: natural substrates
   ids: MetaCyc RXN-18179; BRENDA BR52178
- aryl sulfotransferase (EC 2.8.2.1): 3'-phosphoadenylylsulfate + 3-hydroxyindole = adenosine 3',5'-bisphosphate + 3-indoxyl sulfate
   note: natural substrates
   ids: MetaCyc RXN-15587; BRENDA BS360072
- aryl sulfotransferase (EC 2.8.2.1); alcohol sulfotransferase (EC 2.8.2.2); amine sulfotransferase (EC 2.8.2.3); tyrosine-ester sulfotransferase (EC 2.8.2.9): 3'-phosphoadenylylsulfate + 4-methylphenol = adenosine 3',5'-bisphosphate + 4-methylphenyl sulfate
   note: natural substrates
   ids: MetaCyc RXN-15588; SABIO-RK 8115; BRENDA BS360083
- steroid sulfotransferase (EC 2.8.2.15); alcohol sulfotransferase (EC 2.8.2.2): 3'-phosphoadenylylsulfate + 3alpha-hydroxy-5alpha-androstan-17-one = adenosine 3',5'-bisphosphate + 5alpha-androstan-17-one 3-sulfate
   note: natural substrates
   ids: MetaCyc RXN-20216; BRENDA BS360199
- steroid sulfotransferase (EC 2.8.2.15); alcohol sulfotransferase (EC 2.8.2.2); scymnol sulfotransferase (EC 2.8.2.32); estrone sulfotransferase (EC 2.8.2.4): 3'-phosphoadenylylsulfate + testosterone = adenosine 3',5'-bisphosphate + testosterone sulfate
   note: natural substrates
   ids: MetaCyc RXN-20217; BRENDA BS360204,BS360259
- steroid sulfotransferase (EC 2.8.2.15);  (EC 2.8.2.M2): 3'-phosphoadenylylsulfate + 24-epibrassinolide = adenosine 3',5'-bisphosphate + 24-epibrassinolide sulfate
   note: natural substrates
   ids: MetaCyc RXN-10878; BRENDA BS360224
- thiol sulfotransferase (EC 2.8.2.16): 3'-phosphoadenylyl sulfate + a thiol = adenosine 3',5'-bisphosphate + an S-alkyl thiosulfate
   note: natural substrates
   ids: KEGG R01236; BRENDA BR48109
- protein-tyrosine sulfotransferase (EC 2.8.2.20): 3'-phosphoadenylyl sulfate + protein tyrosine = adenosine 3',5'-bisphosphate + protein tyrosine-O-sulfate
   note: natural substrates
   ids: KEGG R02586; BRENDA BR48113
- amine sulfotransferase (EC 2.8.2.3): 3'-phosphoadenylyl sulfate + an amine = adenosine 3',5'-bisphosphate + a sulfamate
   note: general reaction (see R01861); natural substrates
   ids: KEGG R02809; MetaCyc ARYLAMINE-SULFOTRANSFERASE-RXN; BRENDA BR48118
- [heparan sulfate]-glucosamine N-sulfotransferase (EC 2.8.2.8): 3'-phosphoadenylyl sulfate + [heparan sulfate]-glucosamine = adenosine 3',5'-bisphosphate + [heparan sulfate]-N-sulfoglucosamine
   note: natural substrates
   ids: KEGG R02122; BRENDA BR48122
- dermatan 4-sulfotransferase (EC 2.8.2.35); chondroitin 4-sulfotransferase (EC 2.8.2.5): 3'-phospho-5'-adenylyl sulfate + [dermatan]-N-acetyl-D-galactosamine = adenosine 3',5'-bisphosphate + [dermatan]-4-O-sulfo-N-acetyl-D-galactosamine
   note: natural substrates
   ids: BRENDA BR49325
- hydroxyjasmonate sulfotransferase (EC 2.8.2.39): 3'-phosphoadenylyl-sulfate + 12-hydroxyjasmonate = adenosine 3',5'-bisphosphate + 12-sulfooxyjasmonate
   note: natural substrates
   ids: BRENDA BR52179
- aryl sulfotransferase (EC 2.8.2.1); bile-salt sulfotransferase (EC 2.8.2.14); alcohol sulfotransferase (EC 2.8.2.2): 3'-phosphoadenylylsulfate + 7-(hydroxymethyl)-12-methylbenz[a]anthracene = adenosine 3',5'-bisphosphate + sulfuric acid mono-(12-methyl-benzo[a]anthracen-7ylmethyl)ester
   note: natural substrates
   ids: BRENDA BS360140
- galactosylceramide sulfotransferase (EC 2.8.2.11): lactosylceramide + 3'-phosphoadenylylsulfate = lactosylceramide sulfate + adenosine 3',5'-bisphosphate
   note: natural substrates, generic
   ids: BRENDA BS360171
- amine sulfotransferase (EC 2.8.2.3): 3'-phosphoadenylylsulfate + aniline = adenosine 3',5'-bisphosphate + N-sulfoaniline
   note: natural substrates
   ids: KEGG R01861; BRENDA BS360441
- alcohol sulfotransferase (EC 2.8.2.2): 3'-phosphoadenylyl sulfate + (S)-cholest-5-ene-3beta,24S-diol = adenosine 3',5'-bisphosphate + (S)-cholest-5-ene-3beta,24S-diol 3-sulfate
   note: natural substrates
   ids: SABIO-RK 15401; BRENDA BS458429
-  (EC 2.8.2.M2): 3'-phosphoadenylyl-sulfate + 28-homobrassinolide = adenosine 3,5'-bisphosphate + (22R,23R)-28-homobrassinolide 22-sulfate + H+
   note: This reaction is predicted to occur in Arabidopsis thaliana, but, the exact location of the sulfate addition has not been conclusively determined |CITS: [17039368]|.; natural substrates
   ids: MetaCyc RXN-10869; SABIO-RK 15232
-  (EC 2.8.2.M2): 3'-phosphoadenylyl-sulfate + (22R,23R)-28-homocastasterone = adenosine 3,5'-bisphosphate + (22R,23R)-28-homocastasterone 22-O-sulfate + H+
   note: natural substrates
   ids: MetaCyc RXN-10874; SABIO-RK 15233
-  (EC 2.8.2): 3'-phosphoadenylyl-sulfate + 24-epicathasterone = adenosine 3,5'-bisphosphate + 24-epicathasterone-22-O-sulfate + H+
   note: natural substrates
   ids: MetaCyc RXN-10880; SABIO-RK 15234
- [heparan sulfate]-glucosamine 3-sulfotransferase 1 (EC 2.8.2.23); [heparan sulfate]-glucosamine 3-sulfotransferase 2 (EC 2.8.2.29); [heparan sulfate]-glucosamine 3-sulfotransferase 3 (EC 2.8.2.30): 3'-Phosphoadenylyl sulfate + Heparan sulfate alpha-D-glucosaminide <=> Adenosine 3',5'-bisphosphate + [Heparan sulfate]-glucosamine 3-sulfate
   note: natural substrates
   ids: KEGG R05798
- chondroitin 6-sulfotransferase (EC 2.8.2.17): 3'-Phosphoadenylyl sulfate + Dermatan <=> Adenosine 3',5'-bisphosphate + Dermatan 6'-sulfate
   note: natural substrates
   ids: KEGG R07288
- aliphatic desulfoglucosinolate sulfotransferase (EC 2.8.2.38): desulfo-Glucosinolate + 3'-Phosphoadenylyl sulfate <=> Glucosinolate + Adenosine 3',5'-bisphosphate
   note: general reaction (see R03214, R08167, R08662, R08669 and R08671); natural substrates
   ids: KEGG R08688
-  (EC 2.8.2): 3'-Phosphoadenylyl sulfate + OA-6129 B1 <=> Adenosine 3',5'-bisphosphate + OA-6129 C
   note: natural substrates
   ids: 
- galactosylceramide sulfotransferase (EC 2.8.2.11): 3'-Phosphoadenylyl sulfate + Galactosyl-1-alkyl-2-acylglycerol <=> Adenosine 3',5'-bisphosphate + Seminolipid
   note: natural substrates, generic
   ids: 
- N-acetylgalactosamine 4-sulfate 6-O-sulfotransferase (EC 2.8.2.33): 3'-Phosphoadenylyl sulfate + Dermatan 4-sulfate <=> Adenosine 3',5'-bisphosphate + Dermatan 4,6-sulfate
   note: natural substrates
   ids: 
- protein-tyrosine sulfotransferase (EC 2.8.2.20): [protein]-L-tyrosine + 3'-phosphoadenylyl-sulfate = adenosine 3,5'-bisphosphate + protein L-tyrosine-O-sulfate + H+
   note: natural substrates, protein
   ids: MetaCyc PROTEIN-TYROSINE-SULFOTRANSFERASE-RXN
-  (EC 2.8.2): adenosine 5'-phosphosulfate + glutathione = H+ + AMP + S-sulfoglutathione
   note: natural substrates
   ids: MetaCyc R129-RXN
- hydroxyjasmonate sulfotransferase (EC 2.8.2.39): 3'-phosphoadenylyl-sulfate + 11-hydroxyjasmonate = adenosine 3,5'-bisphosphate + 11-hydroxyjasmonate sulfate + H+
   note: This experimentally detected substrate can be acted on by an Arabidopsis thaliana sulfotransferase in vitro |CITS:[12637544]|. ; natural substrates
   ids: MetaCyc RXN-10453
-  (EC 2.8.2.M2): 3'-phosphoadenylyl-sulfate + 28-homobrassinolide = adenosine 3,5'-bisphosphate + (22R,23R)-28-homobrassinolide sulfate
   note: natural substrates
   ids: MetaCyc RXN-10868
-  (EC 2.8.2.M2): 3'-phosphoadenylyl-sulfate + (22R,23R)-28-homocastasterone = adenosine 3,5'-bisphosphate + (22R,23R)-28-homocastasterone sulfate
   note: natural substrates
   ids: MetaCyc RXN-10873
-  (EC 2.8.2): 3'-phosphoadenylyl-sulfate + 24-epicathasterone = adenosine 3,5'-bisphosphate + 24-epicathasterone-3-O-sulfate + H+
   note: natural substrates
   ids: MetaCyc RXN-10879
-  (EC 2.8.2): 3'-phosphoadenylyl-sulfate + [heparan-sulfate]-beta-D-glucuronate = adenosine 3,5'-bisphosphate + [heparan-sulfate]-2-O-sulfo-beta-D-glucuronate + H+
   note: natural substrates
   ids: MetaCyc RXN-11559
- aryl sulfotransferase (EC 2.8.2.1): 3'-phosphoadenylyl-sulfate + (S)-equol = adenosine 3,5'-bisphosphate + (S)-equol 4'-sulfate + H+
   note: natural substrates
   ids: MetaCyc RXN-15589
- galactosylceramide sulfotransferase (EC 2.8.2.11): 3'-phosphoadenylyl-sulfate + 1-O-alkyl-2-O-acyl-3-O-beta-D-galactosyl-sn-glycerol = adenosine 3,5'-bisphosphate + seminolipid + H+
   note: natural substrates, generic
   ids: MetaCyc RXN-17203
- thiol sulfotransferase (EC 2.8.2.16): 3'-phosphoadenylyl-sulfate + thiol = adenosine 3,5'-bisphosphate + organothiosulfate + H+
   note: natural substrates
   ids: MetaCyc THIOL-SULFOTRANSFERASE-RXN
- desulfo-A-90289A sulfotransferase (EC 2.8.2.B5): an aryl sulfate + desulfo-A-90289A = a phenol + A-90289A
   note: natural substrates, generic
   ids: BRENDA BR50890
- aliphatic desulfoglucosinolate sulfotransferase (EC 2.8.2.38): 3'-phosphoadenylyl sulfate + desulfosinigrin = adenosine 3',5'-bisphosphate + sinigrin
   note: natural substrates
   ids: BRENDA BS458441
- scymnol sulfotransferase (EC 2.8.2.32): 3'-phosphoadenylyl sulfate + 5beta-cyprinol = adenosine 3',5'-bisphosphate + 5beta-cyprinol sulfate
   note: natural substrates
   ids: BRENDA BS458434
- estrone sulfotransferase (EC 2.8.2.4): 3'-phosphoadenylyl sulfate + 1,3-benzothiazol-6-ol = adenosine-3',5'-bisphosphate + 1,3-benzothiazol-6-yl sulfate
   note: natural substrates
   ids: BRENDA BS424505
- estrone sulfotransferase (EC 2.8.2.4): 3'-phosphoadenylyl sulfate + 1,3-benzoxazol-6-ol = adenosine 3',5'-bisphosphate + 1,3-benzoxazol-6-yl sulfate
   note: natural substrates
   ids: BRENDA BS424506
- estrone sulfotransferase (EC 2.8.2.4): 3'-phosphoadenylyl sulfate + 1-benzofuran-5-ol = adenosine 3',5'-bisphosphate + 1-benzofuran-5-yl sulfate
   note: natural substrates
   ids: BRENDA BS424507
- estrone sulfotransferase (EC 2.8.2.4): 3'-phosphoadenylyl sulfate + 1-benzofuran-6-ol = adenosine 3',5'-bisphosphate + 1-benzofuran-6-yl sulfate
   note: natural substrates
   ids: BRENDA BS424508
- estrone sulfotransferase (EC 2.8.2.4): 3'-phosphoadenylyl sulfate + 1H-indol-6-ol = adenosine 3',5'-bisphosphate + 1H-indol-6-yl sulfate
   note: natural substrates
   ids: BRENDA BS424513
- estrone sulfotransferase (EC 2.8.2.4): 3'-phosphoadenylyl sulfate + 2-methyl-1,3-benzothiazol-5-ol = adenosine 3',5'-bisphosphate + 2-methyl-1,3-benzothiazol-5-yl sulfate
   note: natural substrates
   ids: BRENDA BS424526
- estrone sulfotransferase (EC 2.8.2.4): 3'-phosphoadenylyl sulfate + 2-methyl-1,3-benzothiazol-6-ol = adenosine 3',5'-bisphosphate + 2-methyl-1,3-benzothiazol-6-yl sulfate
   note: natural substrates
   ids: BRENDA BS424527
- estrone sulfotransferase (EC 2.8.2.4): 3'-phosphoadenylyl sulfate + 2-phenyl-1,3-benzothiazol-6-ol = adenosine 3',5'-bisphosphate + 2-phenyl-1,3-benzothiazol-6-yl sulfate
   note: natural substrates
   ids: BRENDA BS424529
- estrone sulfotransferase (EC 2.8.2.4): 3'-phosphoadenylyl sulfate + 2-[4-dimethylaminophenyl]-1,3-benzothiazol-5-ol = adenosine 3',5'-bisphosphate + 2-[4-dimethylaminophenyl]-1,3-benzothiazol-5-yl sulfate
   note: natural substrates
   ids: BRENDA BS424530
- estrone sulfotransferase (EC 2.8.2.4): 3'-phosphoadenylyl sulfate + 2-(4-aminophenyl)-1,3-benzothiazol-6-ol = adenosine 3',5'-bisphosphate + 2-(4-aminophenyl)-1,3-benzothiazol-6-yl sulfate
   note: natural substrates
   ids: BRENDA BS424514
- estrone sulfotransferase (EC 2.8.2.4): 3'-phosphoadenylyl sulfate + 2-(4-cyanophenyl)-1,3-benzothiazol-6-ol = adenosine 3',5'-bisphosphate + 2-(4-cyanophenyl)-1,3-benzothiazol-6-yl sulfate
   note: natural substrates
   ids: BRENDA BS424515
- estrone sulfotransferase (EC 2.8.2.4): 3'-phosphoadenylyl sulfate + 2-(4-dimethylaminophenyl)-1,3-benzothiazol-6-ol = adenosine 3',5'-bisphosphate + 2-(4-dimethylaminophenyl)-1,3-benzothiazol-6-yl sulfate
   note: natural substrates
   ids: BRENDA BS424516
- estrone sulfotransferase (EC 2.8.2.4): 3'-phosphoadenylyl sulfate + 2-(4-fluorophenyl)-1,3-benzothiazol-6-ol = adenosine 3',5'-bisphosphate + 2-(4-fluorophenyl)-1,3-benzothiazol-6-yl sulfate
   note: natural substrates
   ids: BRENDA BS424517
- estrone sulfotransferase (EC 2.8.2.4): 3'-phosphoadenylyl sulfate + 2-(4-iodophenyl)-1,3-benzothiazol-6-ol = adenosine 3',5'-bisphosphate + 2-(4-iodophenyl)-1,3-benzothiazol-6-yl sulfate
   note: natural substrates
   ids: BRENDA BS424518
- estrone sulfotransferase (EC 2.8.2.4): 3'-phosphoadenylyl sulfate + 2-(4-methoxyphenyl)-1,3-benzothiazol-6-ol = adenosine 3',5'-bisphosphate + 2-(4-methoxyphenyl)-1,3-benzothiazol-6-yl sulfate
   note: natural substrates
   ids: BRENDA BS424519
- estrone sulfotransferase (EC 2.8.2.4): 3'-phosphoadenylyl sulfate + 2-(4-methylamino-3-fluorophenyl)-1,3-benzothiazol-6-ol = adenosine 3',5'-bisphosphate + 2-(4-methylamino-3-fluorophenyl)-1,3-benzothiazol-6-yl sulfate
   note: natural substrates
   ids: BRENDA BS424520
- estrone sulfotransferase (EC 2.8.2.4): 3'-phosphoadenylyl sulfate + 2-(4-methylaminophenyl)-1,3-benzothiazol-5-ol = adenosine 3',5'-bisphosphate + 2-(4-methylaminophenyl)-1,3-benzothiazol-5-yl suflate
   note: natural substrates
   ids: BRENDA BS424521
- estrone sulfotransferase (EC 2.8.2.4): 3'-phosphoadenylyl sulfate + 2-(4-methylaminophenyl)-1,3-benzothiazol-6-ol = adenosine 3',5'-bisphosphate + 2-(4-methylaminophenyl)-1,3-benzothiazol-6-yl sulfate
   note: natural substrates
   ids: BRENDA BS424522
- estrone sulfotransferase (EC 2.8.2.4): 3'-phosphoadenylyl sulfate + 2-(4-methylsulfonylphenyl)-1,3-benzothiazol-6-ol = adenosine 3',5'-bisphosphate + 2-(4-methylsulfonylphenyl)-1,3-benzothiazol-6-yl sulfate
   note: natural substrates
   ids: BRENDA BS424523
- estrone sulfotransferase (EC 2.8.2.4): 3'-phosphoadenylyl sulfate + 2-(4-N-acetylaminophenyl)-1,3-benzothiazol-6-ol = adenosine 3',5'-bisphosphate + 2-(4-N-acetylaminophenyl)-1,3-benzothiazol-6-yl sulfate
   note: natural substrates
   ids: BRENDA BS424524
- estrone sulfotransferase (EC 2.8.2.4): 3'-phosphoadenylyl sulfate + 2-(4-nitrophenyl)-1,3-benzothiazol-6-ol = adenosine 3',5'-bisphosphate + 2-(4-nitrophenyl)-1,3-benzothiazol-6-yl sulfate
   note: natural substrates
   ids: BRENDA BS424525
- aryl sulfotransferase (EC 2.8.2.1): 3'-phosphoadenylyl sulfate + silybin B = adenosine 3',5'-bisphosphate + silybin B 20-O-sulfate
   note: natural substrates
   ids: BRENDA BS424540
- aryl sulfotransferase (EC 2.8.2.1): 3'-phosphoadenylyl sulfate + 5-chloro-7-iodo-8-quinolinol = adenosine 3',5'-bisphosphate + 5-chloro-7-iodo-8-quinolinyl sulfate
   note: natural substrates
   ids: BRENDA BS424531
- estrone sulfotransferase (EC 2.8.2.4): 3'-phosphoadenylyl sulfate + 1-benzothiophene-5-ol = adenosine 3',5'-bisphosphate + 1-benzothiophene-5-yl sulfate
   note: natural substrates
   ids: BRENDA BS424509
- estrone sulfotransferase (EC 2.8.2.4): 3'-phosphoadenylyl sulfate + 1-benzothiophene-6-ol = adenosine 3',5'-bisphosphate + 1-benzothiophene-6-yl sulfate
   note: natural substrates
   ids: BRENDA BS424510
- protein-tyrosine sulfotransferase (EC 2.8.2.20): 3'-phosphoadenylyl sulfate + VTDYYYPDI = adenosine 3',5'-bisphosphate + VTDsYYYPDI
   note: natural substrates
   ids: BRENDA BS399614
- [heparan sulfate]-glucosamine 3-sulfotransferase 3 (EC 2.8.2.30): heparan sulfate + 3'-phosphoadenylyl sulfate = 3-O-sulfated heparan sulfate + adenosine 3',5'-bisphosphate
   note: natural substrates, generic
   ids: BRENDA BS398903
- Renilla-luciferin sulfotransferase (EC 2.8.2.10); Vargula-luciferin sulfotransferase (EC 2.8.2.B7): 3'-phosphoadenylyl sulfate + Cypridina luciferin = adenosine 3',5'-bisphosphate + Cypridina luciferyl sulfate
   note: natural substrates
   ids: BRENDA BS436250
- alcohol sulfotransferase (EC 2.8.2.2): 3'-phosphoadenylyl sulfate + 4beta-hydroxycholesterol = adenosine 3',5'-bisphosphate + 4beta-hydroxycholesterol 3-sulfate
   note: natural substrates
   ids: BRENDA BS458432
- steroid sulfotransferase (EC 2.8.2.15): 3'-phosphoadenylyl sulfate + 4-androstene-3,17-dione = adenosine 3',5'-bisphosphate + 3-O-sulfo-3,5-androstadien-3-ol-17-one
   note: natural substrates
   ids: BRENDA BS458431
- [heparan sulfate]-iuronate 2-sulfotransferase (EC 2.8.2.B6): 3'-phosphoadenylyl sulfate + [heparan sulfate]-iduronate = adenosine 3',5'-bisphosphate + [heparan sulfate]-iduronate 2-sulfate
   note: natural substrates, generic
   ids: BRENDA BR53329
- Vargula-luciferin sulfotransferase (EC 2.8.2.B7): 3'-phosphoadenylyl sulfate + Cypridina luciferin = adenosine 3',5'-bisphosphate + luciferyl sulfate
   note: natural substrates
   ids: BRENDA BR53499
- [heparan sulfate]-glucosamine 3-sulfotransferase 1 (EC 2.8.2.23); [heparan sulfate]-glucosamine 3-sulfotransferase 2 (EC 2.8.2.29); [heparan sulfate]-glucosamine 3-sulfotransferase 3 (EC 2.8.2.30): 3'-phosphoadenylyl sulfate + [heparan sulfate]-glucosamine = adenosine 3',5'-bisphosphate + [heparan sulfate]-glucosamine 3-sulfate
   note: natural substrates, generic
   ids: BRENDA BR37020
- aryl sulfotransferase (EC 2.8.2.1): 2 3'-phosphoadenylyl sulfate + 2 dopamine = 2 adenosine 3',5'-bisphosphate + dopamine 3-O-sulfate + dopamine 4-O-sulfate
   note: natural substrates
   ids: BRENDA BS386104
- [heparan sulfate]-glucosamine N-sulfotransferase (EC 2.8.2.8): 3'-phosphoadenylyl sulfate + (heparan sulfate)-glucosamine = adenosine 3',5'-bisphosphate + (heparan sulfate)-N-sulfoglucosamine
   note: natural substrates, generic
   ids: BRENDA BS398665
- aryl sulfotransferase (EC 2.8.2.1): 3'-phosphoadenylyl sulfate + dopamine = adenosine 3',5'-bisphosphate + dopaminyl sulfate
   note: natural substrates
   ids: BRENDA BS424534
- protein-tyrosine sulfotransferase (EC 2.8.2.20): 3'-phosphoadenylylsulfate + protein tyrosine = adenosine 3',5'-bisphosphate + acidic polypeptide tyrosine-O-sulfate
   note: natural substrates, protein
   ids: BRENDA BS370582
- protein-tyrosine sulfotransferase (EC 2.8.2.20): 3'-phosphoadenylyl sulfate + P-selectin glycoprotein ligand-1 = adenosine 3',5'-bisphosphate + P-selectin glycoprotein ligand-1 tyrosine O-sulfate
   note: natural substrates
   ids: BRENDA BS424537
- protein-tyrosine sulfotransferase (EC 2.8.2.20): 3'-phosphoadenylyl sulfate + P-selectin glycoprotein ligand-1 tyrosine = adenosine 3',5'-bisphosphate + P-selectin glycoprotein ligand-1 tyrosine O-sulfate
   note: natural substrates
   ids: BRENDA BS407044
- protein-tyrosine sulfotransferase (EC 2.8.2.20): 3'-phosphoadenylyl sulfate + trypsinogen tyrosine = adenosine 3',5'-bisphosphate + trypsinogen tyrosine O-sulfate
   note: natural substrates, protein
   ids: BRENDA BS407048
- [heparan sulfate]-glucosamine 3-sulfotransferase 1 (EC 2.8.2.23): 3'-phosphoadenosine 5'-phosphosulfate + heparan sulfate-glucosamine = heparan sulfate 3-O-sulfo glucosamine + adenosine 3',5'-bisphosphate
   note: natural substrates, generic
   ids: BRENDA BS378386
- protein-tyrosine sulfotransferase (EC 2.8.2.20): 3'-phosphoadenylyl sulfate + C3aR tyrosine = adenosine 3',5'-bisphosphate + C3aR tyrosine O-sulfate
   note: natural substrates
   ids: BRENDA BS407034
- protein-tyrosine sulfotransferase (EC 2.8.2.20): 3'-phosphoadenylyl sulfate + C5aR tyrosine = adenosine 3',5'-bisphosphate + C5aR tyrosine O-sulfate
   note: natural substrates
   ids: BRENDA BS407035
- protein-tyrosine sulfotransferase (EC 2.8.2.20): 3'-phosphoadenylyl sulfate + CC receptor tyrosine = adenosine 3',5'-bisphosphate + CC receptor tyrosine O-sulfate
   note: natural substrates, protein
   ids: BRENDA BS407036
- protein-tyrosine sulfotransferase (EC 2.8.2.20): 3'-phosphoadenylyl sulfate + CX3CR1 tyrosine = adenosine 3',5'-bisphosphate + CX3CR1 tyrosine O-sulfate
   note: natural substrates
   ids: BRENDA BS407037
- protein-tyrosine sulfotransferase (EC 2.8.2.20): 3'-phosphoadenylyl sulfate + FSHR tyrosine = adenosine 3',5'-bisphosphate + FSHR tyrosine O-sulfate
   note: natural substrates
   ids: BRENDA BS407040
- protein-tyrosine sulfotransferase (EC 2.8.2.20): 3'-phosphoadenylyl sulfate + LHR/CGR tyrosine = adenosine 3',5'-bisphosphate + LHR/CGR tyrosine O-sulfate
   note: natural substrates
   ids: BRENDA BS407042
- protein-tyrosine sulfotransferase (EC 2.8.2.20): 3'-phosphoadenylyl sulfate + Mfge8 protein tyrosine = adenosine 3',5'-bisphosphate + Mfge8 protein tyrosine O-sulfate
   note: natural substrates
   ids: BRENDA BS407043
- protein-tyrosine sulfotransferase (EC 2.8.2.20): 3'-phosphoadenylyl sulfate + RNase 9 protein tyrosine = adenosine 3',5'-bisphosphate + RNase 9 protein tyrosine O-sulfate
   note: natural substrates, generic, protein
   ids: BRENDA BS407046
- protein-tyrosine sulfotransferase (EC 2.8.2.20): 3'-phosphoadenylyl sulfate + S1P1R tyrosine = adenosine 3',5'-bisphosphate + S1P1R tyrosine O-sulfate
   note: natural substrates
   ids: BRENDA BS407047
- protein-tyrosine sulfotransferase (EC 2.8.2.20): 3'-phosphoadenylyl sulfate + TSHR tyrosine = adenosine 3',5'-bisphosphate + TSHR tyrosine O-sulfate
   note: natural substrates
   ids: BRENDA BS407049
- protein-tyrosine sulfotransferase (EC 2.8.2.20): 3'-phosphoadenylyl sulfate + glutathione S-transferase-tagged P-selectin glycoprotein ligand-1 = adenosine 3',5'-bisphosphate + glutathione S-transferase-tagged P-selectin glycoprotein ligand-1 tyrosine O-sulfate
   note: natural substrates
   ids: BRENDA BS424536
- protein-tyrosine sulfotransferase (EC 2.8.2.20): 3'-phosphoadenylyl sulfate + PSGL-1 protein = adenosine 3',5'-bisphosphate + PSGL-1 protein tyrosine-O-sulfate
   note: natural substrates
   ids: BRENDA BS424538
- protein-tyrosine sulfotransferase (EC 2.8.2.20): 3'-phosphoadenylyl sulfate + ROL-6 protein tyrosine = adenosine 3',5'-bisphosphate + ROL-6 protein tyrosine-O-sulfate
   note: natural substrates
   ids: BRENDA BS424539
- [heparan sulfate]-glucosamine N-sulfotransferase (EC 2.8.2.8): 3'-phosphoadenylyl sulfate + [heparan sulfate]-D-glucosamine = adenosine 3',5'-bisphosphate + [heparan sulfate]-N-sulfo-D-glucosamine
   note: natural substrates, generic
   ids: BRENDA BS424541
- protein-tyrosine sulfotransferase (EC 2.8.2.20): 3'-phosphoadenylyl sulfate + VTDsYYYPDI = adenosine 3',5'-bisphosphate + VTDsYYsYPDI
   note: natural substrates
   ids: BRENDA BS399611
- dermatan 4-sulfotransferase (EC 2.8.2.35): 3'-phospho-5'-adenylyl sulfate + [dermatan]-N-acetylgalactosamine = adenosine 3'-5'-bisphosphate + [dermatan]-4-O-sulfo-N-acetylgalactosamine
   note: natural substrates
   ids: BRENDA BS407025
- aryl sulfotransferase (EC 2.8.2.1): 3'-phosphoadenylylsulfate + minoxidil = adenosine 3',5'-bisphosphate + minoxidil sulfate
   note: natural substrates, generic
   ids: BRENDA BS360114
- bile-salt sulfotransferase (EC 2.8.2.14): 3'-phosphoadenylyl sulfate + alpha-muricholic acid = adenosine 3',5'-bisphosphate + alpha-muricholate 3-sulfate
   note: natural substrates
   ids: BRENDA BS458435
- bile-salt sulfotransferase (EC 2.8.2.14): 3'-phosphoadenylyl sulfate + beta-muricholic acid = adenosine 3',5'-bisphosphate + beta-muricholate 3-sulfate
   note: natural substrates
   ids: BRENDA BS458436
- bile-salt sulfotransferase (EC 2.8.2.14): 3'-phosphoadenylyl sulfate + cholic acid = adenosine 3',5'-bisphosphate + cholate 3-sulfate
   note: natural substrates
   ids: BRENDA BS458440
- alcohol sulfotransferase (EC 2.8.2.2): 3'-phosphoadenylyl sulfate + cholest-5-ene-3beta,25-diol = adenosine 3',5'-bisphosphate + cholest-5-ene-3beta,25-diol 3-sulfate
   note: natural substrates
   ids: BRENDA BS458438
- alcohol sulfotransferase (EC 2.8.2.2): 3'-phosphoadenylyl sulfate + cholest-5-ene-3beta,27-diol = adenosine 3',5'-bisphosphate + cholest-5-ene-3beta,27-diol 3-sulfate
   note: natural substrates
   ids: BRENDA BS458439
- bile-salt sulfotransferase (EC 2.8.2.14): 3'-phosphoadenylyl sulfate + glycochenodeoxycholic acid = adenosine 3',5'-bisphosphate + glycochenodeoxycholate 3-sulfate
   note: natural substrates
   ids: BRENDA BS458443
- protein-tyrosine sulfotransferase (EC 2.8.2.20): 3'-phosphoadenylyl sulfate + phytosulfokine-alpha tyrosine = adenosine 3',5'-bisphosphate + phytosulfokine-alpha tyrosine-O-sulfate
   note: natural substrates, generic
   ids: BRENDA BS458447
- protein-tyrosine sulfotransferase (EC 2.8.2.20): 3'-phosphoadenylyl sulfate + root meristem growth factor 7 tyrosine = adenosine 3',5'-bisphosphate + root meristem growth factor 7 tyrosine-O-sulfate
   note: natural substrates, generic
   ids: BRENDA BS458448
- estrone sulfotransferase (EC 2.8.2.4): 3'-phosphoadenylyl sulfate + tamoxifen = adenosine 3',5'-bisphosphate + tamoxifen sulfate
   note: natural substrates
   ids: BRENDA BS458449
- bile-salt sulfotransferase (EC 2.8.2.14): 3'-phosphoadenylyl sulfate + tauro-alpha-muricholic acid = adenosine 3',5'-bisphosphate + tauro-alpha-muricholate 3-sulfate
   note: natural substrates
   ids: BRENDA BS458450
- bile-salt sulfotransferase (EC 2.8.2.14): 3'-phosphoadenylyl sulfate + taurochenodeoxycholic acid = adenosine 3',5'-bisphosphate + taurochenodeoxycholate 3-sulfate
   note: natural substrates
   ids: BRENDA BS458451
- bile-salt sulfotransferase (EC 2.8.2.14): 3'-phosphoadenylyl sulfate + taurocholic acid = adenosine 3',5'-bisphosphate + taurocholate 3-sulfate
   note: natural substrates
   ids: BRENDA BS458452
- bile-salt sulfotransferase (EC 2.8.2.14): 3'-phosphoadenylyl sulfate + ursodeoxycholic acid = adenosine 3',5'-bisphosphate + ursodeoxycholate 3-sulfate
   note: natural substrates
   ids: BRENDA BS458455
- steroid sulfotransferase (EC 2.8.2.15): 3'-phosphoadenylylsulfate + androsterone = adenosine 3',5'-bisphosphate + 5alpha-androstane-17-one 3-sulfate
   note: natural substrates
   ids: BRENDA BS378387
- bile-salt sulfotransferase (EC 2.8.2.14); steroid sulfotransferase (EC 2.8.2.15); alcohol sulfotransferase (EC 2.8.2.2): 3'-phosphoadenylylsulfate + dehydroepiandrosterone = adenosine 3',5'-bisphosphate + androst-5-en-17-one 3-sulfate
   note: natural substrates
   ids: BRENDA BS378389
- aryl sulfotransferase (EC 2.8.2.1): 3'-phosphoadenylyl sulfate + 3-nitro-L-tyrosine = adenosine 3',5'-bisphosphate + 3-nitro-O4-sulfo-L-tyrosine
   note: natural substrates
   ids: BRENDA BS386076
- aryl sulfotransferase (EC 2.8.2.1); steroid sulfotransferase (EC 2.8.2.15): 3'-phosphoadenylyl sulfate + 3alpha-hydroxytibolone = adenosine 3',5'-bisphosphate + 3alpha-hydroxytibolone 3-O-sulfate
   note: natural substrates
   ids: BRENDA BS386077
- aryl sulfotransferase (EC 2.8.2.1); steroid sulfotransferase (EC 2.8.2.15): 3'-phosphoadenylyl sulfate + 3beta-hydroxytibolone = adenosine 3',5'-bisphosphate + 3beta-hydroxytibolone 3-O-sulfate
   note: natural substrates
   ids: BRENDA BS386080
- aryl sulfotransferase (EC 2.8.2.1): 3'-phosphoadenylyl sulfate + 4-hydroxytamoxifen = adenosine 3',5'-bisphosphate + 4-(sulfooxy)tamoxifen
   note: natural substrates
   ids: BRENDA BS386083
- N-acetylgalactosamine 4-sulfate 6-O-sulfotransferase (EC 2.8.2.33): 3'-phosphoadenylyl sulfate + chondroitin A = adenosine 3',5'-bisphosphate + chondroitin 6'-sulfate E
   note: natural substrates, polymer
   ids: BRENDA BS386093
- keratan sulfotransferase (EC 2.8.2.21): 3'-phosphoadenylyl sulfate + N-acetyllactosamine = adenosine 3',5'-bisphosphate + 6'-sulfo N-acetyllactosamine
   note: natural substrates
   ids: BRENDA BS386109
- aryl sulfotransferase (EC 2.8.2.1): 3'-phosphoadenylyl sulfate + N-hydroxy-4-aminobiphenyl = adenosine 3',5'-bisphosphate + N-(sulfooxy)biphenyl 4-amine
   note: natural substrates
   ids: BRENDA BS386110
- protein-tyrosine sulfotransferase (EC 2.8.2.20): 3'-phosphoadenylyl sulfate + statherin = adenosine 3',5'-bisphosphate + statherin O-sulfate
   note: natural substrates, generic
   ids: BRENDA BS386115
- protein-tyrosine sulfotransferase (EC 2.8.2.20): 3'-phosphoadenylyl sulfate + TSH receptor = adenosine 3',5'-bisphosphate + TSH receptor O-sulfate
   note: natural substrates, protein
   ids: BRENDA BS386116
- quercetin-3,3'-bissulfate 7-sulfotransferase (EC 2.8.2.28): adenosine 3'-phosphate 5'-phosphosulfate + kaempferol 3-sulfate = adenosine 3',5'-bisphosphate + kaempferol 3,7-bissulfate
   note: natural substrates
   ids: BRENDA BS386214
- estrone sulfotransferase (EC 2.8.2.4): 3'-phosphoadenylyl sulfate + 2-methyl-17beta-estradiol = adenosine 3',5'-bisphosphate + 2-methyl-17beta-estradiol 3-sulfate
   note: natural substrates
   ids: BRENDA BS398668
- alcohol sulfotransferase (EC 2.8.2.2): 3'-phosphoadenylyl sulfate + 7-oxocholesterol = adenosine 3',5'-bisphosphate + 7-oxocholesterol 3-sulfate
   note: natural substrates
   ids: BRENDA BS398669
- galactosylceramide sulfotransferase (EC 2.8.2.11): 3'-phosphoadenylyl sulfate + galactosylceramide = adenosine 3',5'-bisphosphate + galactosylceramide 3'-sulfate
   note: natural substrates, generic
   ids: BRENDA BS398676
- N-acetylgalactosamine 4-sulfate 6-O-sulfotransferase (EC 2.8.2.33): 3'-phosphoadenylyl sulfate + GlcAbeta1-3GalNAc(4-O-sulfate) = adenosine 3',5'-bisphosphate + GlcAbeta1-3GalNAc(4,6-O-disulfate)
   note: natural substrates
   ids: BRENDA BS398677
- alcohol sulfotransferase (EC 2.8.2.2): 3'-phosphoadenylyl sulfate + 7alpha-hydroxycholesterol = adenosine 3',5'-bisphosphate + 7alpha-hydroxycholesterol 3-sulfate
   note: natural substrates
   ids: BRENDA BS399570
- alcohol sulfotransferase (EC 2.8.2.2): 3'-phosphoadenylyl sulfate + 7beta-hydroxycholesterol = adenosine 3',5'-bisphosphate + 7beta-hydroxycholesterol 3-sulfate
   note: natural substrates
   ids: BRENDA BS399571
- APS sulfotransferase (EC 2.8.2.B1): adenosine 5'-phosphosulfate + a thiol = adenosine 5'-phosphate + an S-alkyl thiosulfate
   note: natural substrates, generic
   ids: BRENDA BR48811